Organism: Homo sapiens
Source: DisGeNet, disease

Members (4):
FCRL3, TG, TSHR, ZFAT

Category: Autoimmune thyroiditis